ATG101: pathway-derived functional interactions
Reactome functional interaction network. Organism: Homo sapiens.

ATG101 acts on [catalysis] AMBRA1, ATG14, BECN1, DYNLL1, DYNLL2, PIK3C3, PIK3R4.
ATG101 is acted on by [catalysis, same complex, shared input] PRKAA1, PRKAA2, PRKAB1, PRKAB2, PRKAG1, PRKAG2, PRKAG3.
ATG101 is acted on by [expression control] CTCF.
ATG101 is functionally linked, without direction, to [same complex, shared input] LAMTOR1, LAMTOR2, LAMTOR3, LAMTOR4, LAMTOR5, MLST8, MTOR, RHEB, RPTOR, RRAGA, RRAGB, RRAGC, RRAGD, SLC38A9.
ATG101 is functionally linked, without direction, to [same complex] ATG13, RB1CC1, ULK1.